Caption: Schematic biosynthetic pathways of porphyrin and carotenoid in plants showing intermediates and genes analyzed in this study. (A) Porphyrin biosynthetic pathway. (B) Carotenoid biosynthetic pathway. Intermediates quantified in this study are marked in bold. Intermediates: Proto IX, protoporphyrin IX; MgProto IX, Mg-protoporphyrin IX; MgProto ME, Mg-protoporphyrin IX methyl ester; Pchlide, protochlorophyllide; GGPP, geranylgeranyl diphosphate. Genes and enzymes that correspond to the gene names: HEMA, glutamyl-tRNA reductase; GSA, glutamate 1-semialdehyde aminotransferase; ALAD, ALA dehydratase; PPO, protoporphyrinogen oxidase; FC, Fe-chelatase; HO, heme oxygenase; CHLD, D-subunit of Mg-chelatase; CHLH, H-subunit of Mg-chelatase; CHLI, I-subunit of Mg-chelatase; PORB, protochlorophyllide oxidoreductase; PSY, phytoene synthase; PDS, phytoene desaturase; BCH, β-carotene hydroxylase; VDE, violaxanthin de-epoxidase.
Paper: Perturbations in the Photosynthetic Pigment Status Result in Photooxidation-Induced Crosstalk between Carotenoid and Porphyrin Biosynthetic Pathways. Joon-Heum Park, et al. Front Plant Sci. 2017;8:1992. PMC5701815, F1
Pathway figure: Schematic biosynthetic pathways of porphyrin and carotenoid in plants showing intermediates and genes analyzed in this study
